MIR21: innate immunity interactions
Curated in InnateDB. Organism: Homo sapiens.

MIR21 physically associates IL12A (IL-12p35) (physical association; MIR21 RNA, IL12A RNA). split luciferase complementation, epithelial cell, embryonic kidney cell line, PMID 19342679